MNXR147479: long-chain-alcohol:NAD+ oxidoreductase

Reaction: 2 NADH + Long-chain carboxylate = Long-chain alcohol + 2 NAD(+) + H2O
Not balanced or not checked.
Compounds:
- NADH (MNXM10; chebi:57945), C21H27N7O14P2, charge -2, SMILES NC(=O)C1=CN([C@@H]2O[C@H](COP(=O)([O-])OP(=O)([O-])OC[C@H]3O[C@@H](N4C=NC5=C4N=CN=C5N)[C@H](O)[C@@H]3O)[C@@H](O)[C@H]2O)C=CC1
- Long-chain carboxylate (MNXM726860; seedM:cpd11653), C3H5O2*, charge 0, SMILES [*]CCC(=O)O
- Long-chain alcohol (MNXM731262; seedM:cpd11650), CH3O*, charge 0, SMILES [*]C([H])([H])O[H]
- NAD(+) (MNXM8; chebi:57540), C21H26N7O14P2, charge -1, SMILES NC(=O)C1=CC=C[N+]([C@@H]2O[C@H](COP(=O)([O-])OP(=O)([O-])OC[C@H]3O[C@@H](N4C=NC5=C4N=CN=C5N)[C@H](O)[C@@H]3O)[C@@H](O)[C@H]2O)=C1
- H2O (WATER; mnx:WATER), H2O, charge 0, SMILES [H]O[H]
EC numbers: 1.1.1.192 (long-chain-alcohol dehydrogenase)

The same reaction in each source database:
- ModelSEED rxn06069 (long-chain-alcohol:NAD+ oxidoreductase; R01998): H2O + 2 NAD + Long-chain alcohol = 2 NADH + 2 H+ + Long-chain carboxylate
